Neuraminidase (gene NA, UniProt Q6DPH9, HMDBP14311)

Organism: Influenza A virus (A/Ck/ST/4231/2003(H5N1))
EC: 3.2.1.18
Specific function: Catalyzes the removal of terminal sialic acid residues from viral and cellular glycoconjugates. Cleaves off the terminal sialic acids on the glycosylated HA during virus budding to facilitate virus release. Additionally helps virus spread through the circulation by further removing sialic acids from the cell surface. These cleavages prevent self-aggregation and ensure the efficient spread of the progeny virus from cell to cell. Otherwise, infection would be limited to one round of replication. Described as a receptor-destroying enzyme because it cleaves a terminal sialic acid from the cellular receptors. May facilitate viral invasion of the upper airways by cleaving the sialic acid moieties on the mucin of the airway epithelial cells. Likely to plays a role in the budding process through its association with lipid rafts during intracellular transport. May additionally display a raft-association independent effect on budding. Plays a role in the determination of host range restriction on replication and virulence. Sialidase activity in late endosome/lysosome traffic seems to enhance virus replication.
Domains: Neur (PF00064)

Gene Ontology
Biological process: viral budding from plasma membrane; carbohydrate metabolic process
Cellular component: host cell plasma membrane; virion membrane; integral to membrane
Molecular function: metal ion binding; exo-alpha-(2->3)-sialidase activity; exo-alpha-(2->6)-sialidase activity; exo-alpha-(2->8)-sialidase activity

References
PMID 15241415